MNXR104938: T3 transport via bicarbonate countertransport

Reaction: 3,3',5-triiodo-L-thyronine (MNXM1013) [side 1] + hydrogencarbonate (MNXM1094693) [side 2] = 3,3',5-triiodo-L-thyronine (MNXM1013) [side 2] + hydrogencarbonate (MNXM1094693) [side 1]
Mass and charge balanced. Transport between compartments.

The same reaction in each source database:
- BiGG TRIODTHYt (T3 transport via bicarbonate countertransport): Bicarbonate [extracellular] + Triiodothyronine [cytosol] = Bicarbonate [cytosol] + Triiodothyronine [extracellular]
- VMH TRIODTHYt: Bicarbonate [cytosol] + 3,3,5-triiodo-L-thyronine [extracellular] => Bicarbonate [extracellular] + 3,3,5-triiodo-L-thyronine [cytosol]
